Signed pathway graph from Reactome. Organism: Homo sapiens.

DNA containing unligated replacement-synthesized patch activates or gives rise to (+) Ligated patch-repaired DNA
LIG1 activates or gives rise to (+) Ligated patch-repaired DNA

Genes (1): LIG1

Pathway: Resolution of AP sites via the multiple-nucleotide patch replacement pathway